MNXR198511: RE0581

Reaction: 3-oxooctadecanoyl-CoA + H(+) + NADPH = 3-hydroxyoctadecanoyl-CoA + NADP(+)
Mass and charge balanced.
Compounds:
- 3-oxooctadecanoyl-CoA (MNXM1104572; chebi:71407), C39H64N7O18P3S, charge -4, SMILES CCCCCCCCCCCCCCCC(=O)CC(=O)SCCNC(=O)CCNC(=O)[C@H](O)C(C)(C)COP(=O)([O-])OP(=O)([O-])OC[C@H]1O[C@@H](N2C=NC3=C2N=CN=C3N)[C@H](O)[C@@H]1OP(=O)([O-])[O-]
- H(+) (MNXM1; mnx:PROTON), H, charge 1, SMILES [H+]
- NADPH (MNXM738702; chebi:57783), C21H26N7O17P3, charge -4, SMILES NC(=O)C1=CN([C@@H]2O[C@H](COP(=O)([O-])OP(=O)([O-])OC[C@H]3O[C@@H](N4C=NC5=C4N=CN=C5N)[C@H](OP(=O)([O-])[O-])[C@@H]3O)[C@@H](O)[C@H]2O)C=CC1
- 3-hydroxyoctadecanoyl-CoA (MNXM1363898; chebi:71408), C39H66N7O18P3S, charge -4, SMILES CCCCCCCCCCCCCCCC(O)CC(=O)SCCNC(=O)CCNC(=O)[C@H](O)C(C)(C)COP(=O)([O-])OP(=O)([O-])OC[C@H]1O[C@@H](N2C=NC3=C2N=CN=C3N)[C@H](O)[C@@H]1OP(=O)([O-])[O-]
- NADP(+) (MNXM5; chebi:58349), C21H25N7O17P3, charge -3, SMILES NC(=O)C1=CC=C[N+]([C@@H]2O[C@H](COP(=O)([O-])OP(=O)([O-])OC[C@H]3O[C@@H](N4C=NC5=C4N=CN=C5N)[C@H](OP(=O)([O-])[O-])[C@@H]3O)[C@@H](O)[C@H]2O)=C1
EC numbers: 1.1.1.-; 1.1.1.211 (long-chain-3-hydroxyacyl-CoA dehydrogenase); 1.1.1.330 (very-long-chain 3-oxoacyl-CoA reductase)

The same reaction in each source database:
- BiGG RE0581C (RE0581): Nicotinamide adenine dinucleotide phosphate + 3-hydroxyoctadecanoyl-CoA(4-) = 3-Oxooctadecanoyl-CoA + H+ + Nicotinamide adenine dinucleotide phosphate - reduced
- BiGG RE0581R (RE0581): Nicotinamide adenine dinucleotide phosphate + 3-hydroxyoctadecanoyl-CoA(4-) = H+ + Nicotinamide adenine dinucleotide phosphate - reduced + 3-Oxooctadecanoyl-CoA
- KEGG R07759 (3-hydroxyoctadecanoyl-CoA:NADP+ oxidoreductase): 3-Oxostearoyl-CoA + NADPH + H+ <=> 3-Hydroxyoctadecanoyl-CoA + NADP+
- Rhea 35299: 3-hydroxyoctadecanoyl-CoA + NADP(+) = 3-oxooctadecanoyl-CoA + NADPH + H(+)
- ModelSEED rxn07573 (R07759): NADPH + H+ + 3-Oxostearoyl-CoA = NADP + 3-Hydroxystearoyl-CoA
